Regulated operon: lip
Organism: Bacillus subtilis 168
Source: DBTBS 4.1

Genes
Genes Synonyms Direction Genome position Function COG ID
lip lipA, lipA + 291757..292395 lipase
lipA-BAC lipA-STA lipA-BAC lipA-STA  

Operon evidence: Northern blotting (1.0 kb transcript); downstream gene is on the opposite strand
Reference: BSORF, Genbank M74010

Promoters

No Data

Terminator

Terminator sequence Absolute position Position from stop codon Free energy [kcal/mol] Downstream of
CAAAACCTTGAAGAATGCTATTCTTCAAGGTTATTCTGCTTTCAG
     >>>>>>>>>>>   <<<<<<<<<<<
292856..292880
461..485
-15.8
lip
